Transcriptomic Changes in Coral Holobionts Provide Insights into Physiological Challenges of Future Climate and Ocean Change
Transcriptomic Changes in Coral Holobionts Provide Insights into Physiological Challenges of Future Climate and Ocean Change. Paulina Kaniewska, et al. PLoS One. 2015;10(10):e0139223. PMC4624983, F5

These changes lead to compromised health in Acropora millepora (reduction in symbiont cells, decreased photosynthesis and respiration and reduced calcification). The schematic depicts an endodermal cell which contains the Symbiodinium cell. Cellular events depicted here, especially acid base regulation at the cell membrane are also likely to occur in other cell types which do not contain symbiont cells. Exposure to increased temperature and seawater carbonate chemistry leads to changes in acid base regulation and ion transport at the cell membrane both in coral host and in the symbiont cell. Despite regulatory changes at the cell membrane cellular homeostasis may not be reached and acidosis may occur. The result may be an increase in reactive oxygen species due to a disruption (*) in the symbiont cell (S) and /or in the coral host mitochondrion (M), which may also produce reactive nitrogen species. In addition DNA damage may increase and not equal repair mechanisms in the cell nucleus (N) and / or M and S, which can lead to cell cycle arrest and /or cell death. Oxidative stress and endoplasmic reticulum (ER) stress, due to mis-folded protein accumulation and increased ubiquitin mediated proteolysis, may also lead to cell cycle arrest and eventually cell death, in addition to affecting cell calcium homeostasis/signaling, which in turn may lead to modifications in the extracellular matrix, cytoskeletal interactions and cell signaling. Oxidative stress can also affect immunity and /or cell death through the NF-κB pathway. In addition to the disruption in both S and M leading to suppression of metabolism, the coral circadian clock can also be influenced by oxidative stress and/or change in cell metabolism and in turn affect coral host metabolic pathways, which in this case is metabolic depression. Black arrows indicate up regulation and white arrows indicate down regulation.
